SCN3A
Type: protein
Organism: Homo sapiens
Identifier: Q9NY46
Protein name: Sodium channel protein type 3 subunit alpha

Targets:
- SCN3A up-regulates Action_potential (phenotype) (indirect). PMID 26043074
- SCN3A up-regulates the quantity of sodium(1+) (chemical) by relocalization. PMID 27262167